Ibuprofen
Caenorhabditis elegans, Comparative Toxicogenomics Database, MeSH D007052

Ibuprofen results in increased expression of mRNA:
- skn-1, sod-1, sod-2 (PMID 38840409)

Ibuprofen results in decreased expression of mRNA:
- hsp-16.2, sod-3 (PMID 38840409)

Ibuprofen results in increased expression of protein:
- sod-3 (PMID 38840409)

Effects on cell and tissue processes:
- Ibuprofen affects determination of adult lifespan, in Body Regions (PMID 38840409)
- Ibuprofen results in increased musculoskeletal movement, in Body Regions, Head (PMID 38840409)
- Ibuprofen results in increased negative regulation of reactive oxygen species biosynthetic process, in Body Regions (PMID 38840409)
- Ibuprofen results in increased positive regulation of cellular response to heat, in Body Regions (PMID 38840409)
- Ibuprofen results in increased positive regulation of pharyngeal pumping, in Pharynx, Pharyngeal Muscles (PMID 38840409)
